Organism: Synechocystis sp. (strain ATCC 27184 / PCC 6803 / Kazusa)

Sub-pathway: L-tryptophan from chorismate
Step 1 of 5: Anthranilate synthase component 1, gene trpE (slr0738), UniProt P20170, EC 4.1.3.27
  chorismate + L-glutamine = anthranilate + pyruvate + L-glutamate + H(+) [RHEA:21732]
  Cofactors: Mg(2+)
  Regulation: Feedback inhibited by tryptophan.
  Function: Part of a heterotetrameric complex that catalyzes the two-step biosynthesis of anthranilate, an intermediate in the biosynthesis of L-tryptophan. In the first step, the glutamine-binding beta subunit (TrpG) of anthranilate synthase (AS) provides the glutamine amidotransferase activity which generates ammonia as a substrate that, along with chorismate, is used in the second step, catalyzed by the large alpha subunit of AS (TrpE) to produce anthranilate. In the absence of TrpG, TrpE can synthesize anthranilate directly from chorismate and high concentrations of ammonia (By similarity).
Step 1 of 5: Anthranilate synthase component I-like protein, gene trpE2 (slr1979), UniProt P74130, EC 4.1.3.27
  chorismate + L-glutamine = anthranilate + pyruvate + L-glutamate + H(+) [RHEA:21732]
  Cofactors: Mg(2+)
Step 2 of 5: Anthranilate phosphoribosyltransferase, gene trpD (slr1867), UniProt P73617, EC 2.4.2.18
  N-(5-phospho-beta-D-ribosyl)anthranilate + diphosphate = 5-phospho-alpha-D-ribose 1-diphosphate + anthranilate [RHEA:11768]
  Cofactors: Mg(2+)
  Evidence for the pathway: by sequence model
Step 3 of 5: N-(5'-phosphoribosyl)anthranilate isomerase, gene trpF (sll0356), UniProt P74435, EC 5.3.1.24
  N-(5-phospho-beta-D-ribosyl)anthranilate = 1-(2-carboxyphenylamino)-1-deoxy-D-ribulose 5-phosphate [RHEA:21540]
Step 4 of 5: Indole-3-glycerol phosphate synthase, gene trpC (slr0546), UniProt Q55508, EC 4.1.1.48
  1-(2-carboxyphenylamino)-1-deoxy-D-ribulose 5-phosphate + H(+) = (1S,2R)-1-C-(indol-3-yl)glycerol 3-phosphate + CO2 + H2O [RHEA:23476]
Step 5 of 5: Tryptophan synthase alpha chain, gene trpA (slr0966), UniProt P77960, EC 4.2.1.20
  (1S,2R)-1-C-(indol-3-yl)glycerol 3-phosphate + L-serine = D-glyceraldehyde 3-phosphate + L-tryptophan + H2O [RHEA:10532]
  Evidence for the pathway: by sequence model
Step 5 of 5: Tryptophan synthase beta chain, gene trpB (slr0543), UniProt Q59992, EC 4.2.1.20
  (1S,2R)-1-C-(indol-3-yl)glycerol 3-phosphate + L-serine = D-glyceraldehyde 3-phosphate + L-tryptophan + H2O [RHEA:10532]
  Cofactors: pyridoxal 5'-phosphate
  Function: The beta subunit is responsible for the synthesis of L-tryptophan from indole and L-serine.

Pathway: L-tryptophan biosynthesis (amino-acid biosynthesis) in Synechocystis sp. (strain ATCC 27184 / PCC 6803 / Kazusa).
